Ortholog: small nucleolar RNA SNORD28
KEGG ortholog K26297
Symbol: SNORD28, U28

[Genes in model organisms]
  Homo sapiens (human): SNORD28B, SNORD28
  Mus musculus (house mouse): Gm24453
  Rattus norvegicus (rat): Snord28b
